MNXR204995: reaction in the MetaNetX namespace

Reaction: NADH + 3-oxohexadecanoyl-CoA + 5 H(+) = (S)-3-Hydroxyhexadecanoyl-CoA + NAD(+)
Mass and charge balanced.
Compounds:
- NADH (MNXM10; chebi:57945), C21H27N7O14P2, charge -2, SMILES NC(=O)C1=CN([C@@H]2O[C@H](COP(=O)([O-])OP(=O)([O-])OC[C@H]3O[C@@H](N4C=NC5=C4N=CN=C5N)[C@H](O)[C@@H]3O)[C@@H](O)[C@H]2O)C=CC1
- 3-oxohexadecanoyl-CoA (MNXM1104713; chebi:57349), C37H60N7O18P3S, charge -4, SMILES CCCCCCCCCCCCCC(=O)CC(=O)SCCNC(=O)CCNC(=O)[C@H](O)C(C)(C)COP(=O)([O-])OP(=O)([O-])OC[C@H]1O[C@@H](N2C=NC3=C2N=CN=C3N)[C@H](O)[C@@H]1OP(=O)([O-])[O-]
- H(+) (MNXM1; mnx:PROTON), H, charge 1, SMILES [H+]
- (S)-3-Hydroxyhexadecanoyl-CoA (MNXM1364271; hmdb:HMDB0003932), C37H66N7O18P3S, charge 0, SMILES CCCCCCCCCCCCC[C@H](O)CC(=O)SCCNC(=O)CCNC(=O)C(O)C(C)(C)COP(=O)(O)OP(=O)(O)OC[C@H]1O[C@@H](N2C=NC3=C2N=CN=C3N)[C@H](O)[C@@H]1OP(=O)(O)O
- NAD(+) (MNXM8; chebi:57540), C21H26N7O14P2, charge -1, SMILES NC(=O)C1=CC=C[N+]([C@@H]2O[C@H](COP(=O)([O-])OP(=O)([O-])OC[C@H]3O[C@@H](N4C=NC5=C4N=CN=C5N)[C@H](O)[C@@H]3O)[C@@H](O)[C@H]2O)=C1

The same reaction in each source database:
- VMH HACD7: h + Nicotinamide adenine dinucleotide - reduced + 3-oxopalmitoyl-CoA(4-) => Nicotinamide adenine dinucleotide + (S)-3-Hydroxyhexadecanoyl-CoA
